Organism: Tolumonas auensis (strain DSM 9187 / NBRC 110442 / TA 4)

Member: Bifunctional protein GlmU, gene glmU (Tola_0300), UniProt C4L8R0, EC 2.7.7.23, 2.3.1.157
  alpha-D-glucosamine 1-phosphate + acetyl-CoA = N-acetyl-alpha-D-glucosamine 1-phosphate + CoA + H(+) [RHEA:13725]
  N-acetyl-alpha-D-glucosamine 1-phosphate + UTP + H(+) = UDP-N-acetyl-alpha-D-glucosamine + diphosphate [RHEA:13509]
  Cofactors: Mg(2+)
  Location: Cytoplasm
  Evidence for the pathway: by sequence model
Member: UDP-3-O-acylglucosamine N-acyltransferase, gene lpxD (Tola_2101), UniProt C4L854, EC 2.3.1.191
  a UDP-3-O-[(3R)-3-hydroxyacyl]-alpha-D-glucosamine + a (3R)-hydroxyacyl-[ACP] = a UDP-2-N,3-O-bis[(3R)-3-hydroxyacyl]-alpha-D-glucosamine + holo-[ACP] + H(+) [RHEA:53836]
  Function: Catalyzes the N-acylation of UDP-3-O-acylglucosamine using 3-hydroxyacyl-ACP as the acyl donor. Is involved in the biosynthesis of lipid A, a phosphorylated glycolipid that anchors the lipopolysaccharide to the outer membrane of the cell.
  Evidence for the pathway: by sequence model

Pathway: LPS lipid A biosynthesis (bacterial outer membrane biogenesis) in Tolumonas auensis (strain DSM 9187 / NBRC 110442 / TA 4).
